Organism: Corynebacterium amycolatum SK46
Source: RegPrecise 3
Regulator type: Transcription factor
Regulation mode: repressor
Size: 7 genes in 4 operons
Method: comparative genomics reconstruction; positions are relative to the first gene's start codon

Regulated operons:
- bioWF. Site: CTTGAACAGTGTTAAAG at -47 (score 5.5). Genes: bioWF (CORAM0001_0217): pimeloyl-CoA synthetase/8-amino-7-oxononanoate synthase.
- bioY-bioM-bioN. Site: CCTGAACAGTGCTCAAC at -30 (score 5). Genes: bioY (CORAM0001_0836): Substrate-specific component BioY of biotin ECF transporter; bioM (CORAM0001_0835): ATPase component BioM of energizing module of biotin ECF transporter; bioN (CORAM0001_0834): Transmembrane component BioN of energizing module of biotin ECF transporter.
- bioB. Site: ATTGAACCCTGTTCGAC at -107 (score 4.6). Genes: bioB (CORAM0001_1066): biotin synthase.
- bioA-bioD. Site: CCCGAACGTCGTTCAAG at -50 (score 4.7). Genes: bioA (CORAM0001_1898): adenosylmethionine-8-amino-7-oxononanoate aminotransferase; bioD (CORAM0001_1897): dethiobiotin synthetase.

Regulon: BioQ regulon
Biological process: Biotin biosynthesis
Effector: Biotin
Regulator family: TetR
Regulator locus tag: CORAM0001_1067
Regulog: BioQ - Actinomycetales
